Organism: Rattus norvegicus
Source: miRTarBase
Content: experimentally tested microRNA to target interactions; genes are those of the organism named

Repressed targets with strong evidence (2):
- Mitf (melanocyte inducing transcription factor): Western blot; PMID 19167416
- Mtor (mechanistic target of rapamycin kinase): Luciferase reporter assay, qRT-PCR, Western blot; PMID 26823769

microRNA: rno-miR-96-5p
